MNXR174744: monosaccharide-transporting ATPase

Reaction: H(+) [side 1] + ADP [side 1] + beta-L-ribose [side 1] + phosphate [side 1] = ATP [side 1] + beta-L-ribose [side 2] + H2O [side 1]
Mass and charge balanced. Transport between compartments.
EC numbers: 3.6.3.17 (Transferred entry: 7.5.2.8)

The same reaction in each source database:
- ModelSEED rxn18422 (monosaccharide-transporting ATPase; 3.6.3.17-RXN.ce.metaexp.CPD-6001_CPD-6001; ATP phosphohydrolase (monosaccharide-importing)): H2O [inside] + ATP [inside] + L-ribose [outside] = ADP [inside] + Phosphate [inside] + H+ [inside] + L-ribose [inside]
